dimethylallyl diphosphate:4-hydroxyphenylpyruvate 3-dimethylallyltransferase
KEGG reaction R06757

Equation
3-(4-Hydroxyphenyl)pyruvate + Dimethylallyl diphosphate <=> 3-Dimethylallyl-4-hydroxyphenylpyruvate + Diphosphate

Compounds
Diphosphate (C00013, H4P2O7)
Dimethylallyl diphosphate (C00235, C5H12O7P2)
3-(4-Hydroxyphenyl)pyruvate (C01179, C9H8O4)
3-Dimethylallyl-4-hydroxyphenylpyruvate (C12456, C14H16O4)

Substrate-product pairs
3-(4-Hydroxyphenyl)pyruvate / 3-Dimethylallyl-4-hydroxyphenylpyruvate (RC00209)

Pathways
Novobiocin biosynthesis (map00401)
Biosynthesis of secondary metabolites (map01110)

Enzymes
4-hydroxyphenylpyruvate 3-dimethylallyltransferase (EC 2.5.1.111)

Orthologs
4-hydroxyphenylpyruvate 3-dimethylallyltransferase (novQ, cloQ, K12707)

Comment
prenyltransferase, NovQ CloQ

Cross-references
RHEA: 37058
